Target: Basolateral Na-K-Cl symporter
Class: transporter
Family: SLC12 family of cation-coupled chloride transporters
Genes: human SLC12A2; mouse Slc12a2; rat Slc12a2

Ligands:
1. Approved drug: bumetanide (inhibitor, inhibition, non-selective; pIC50 5.6; human; PMID 11882915)
2. Approved drug: furosemide (inhibitor, inhibition, non-selective; pIC50 5.1; human; PMID 11882915)
3. IAMA-6 (inhibitor, inhibition; human; PMID 34137257)
4. piretanide (inhibitor, inhibition, non-selective; pIC50 5.6; human; PMID 11882915)